Pathway: tRNA modification
Organism: Escherichia coli O6:H1 (strain CFT073 / ATCC 700928 / UPEC)

Class: tRNA modification

Member: tRNA-cytidine(32) 2-sulfurtransferase, gene ttcA (c1818), UniProt Q8FHP6, EC 2.8.1.-
  cytidine(32) in tRNA + S-sulfanyl-L-cysteinyl-[cysteine desulfurase] + AH2 + ATP => 2-thiocytidine(32) in tRNA + L-cysteinyl-[cysteine desulfurase] + A + AMP + diphosphate + H(+) [RHEA:57048]
  Cofactors: Mg(2+), [4Fe-4S] cluster
  Location: Cytoplasm
  Function: Catalyzes the ATP-dependent 2-thiolation of cytidine in position 32 of tRNA, to form 2-thiocytidine (s(2)C32). The sulfur atoms are provided by the cysteine/cysteine desulfurase (IscS) system.
  Evidence for the pathway: by sequence model
Member: Sulfur carrier protein TusA, gene tusA (c4263), UniProt P0A891
  Location: Cytoplasm
  Function: Sulfur carrier protein involved in sulfur trafficking in the cell. Part of a sulfur-relay system required for 2-thiolation during synthesis of 2-thiouridine of the modified wobble base 5-methylaminomethyl-2-thiouridine (mnm(5)s(2)U) in tRNA. Interacts with IscS and stimulates its cysteine desulfurase activity. Accepts an activated sulfur from IscS, which is then transferred to TusD, and thus determines the direction of sulfur flow from IscS to 2-thiouridine formation. Also appears to be involved in sulfur transfer for the biosynthesis of molybdopterin.
  Evidence for the pathway: by sequence model
